LINC00322 (Homo sapiens): relations recorded in Comparative Toxicogenomics Database

LINC00322 is affected by Aflatoxin B2 alpha [PMID 30157460]; methylisothiazolinone [PMID 31629900].